ATG19 (SGD:S000005442)
Organism: Saccharomyces cerevisiae S288C
Type: Gene Ontology causal activity model

Annotated activities:
- ATG19 acts in vesicle organization [PMID 15138258]
- ATG19 acts in protein-containing complex localization (input Cvt complex; input phagophore assembly site) [PMID 11430817, PMID 12479807, PMID 12479808, PMID 20659891]
- ATG19 acts in ERAD pathway [PMID 17238920]
- ATG19 has protein-macromolecule adaptor activity [PMID 12479808]
Other statements:
- ATG19 (located in cytoplasm) [PMID 11382752]
- ATG19 (located in cytosol) [PMID 26928762]
- ATG19 (located in phagophore assembly site) [PMID 18497569]
- ATG19 (part of Cvt complex) [PMID 20659891]